DNAJC9 (Homo sapiens): relations recorded in Comparative Toxicogenomics Database
This database curates links between chemicals and genes. Its gene-to-gene pairs are inferred by rule, often only because both genes are linked to the same chemical, so the cited papers may not show a direct effect.

DNAJC9 has its expression controlled by FGF2 [PMID 37664457].
DNAJC9 has its state changed by OGA.
DNAJC9 is affected by (+)-catechin [PMID 24763279]; 17beta-estradiol [PMID 20660070]; 2,3,7,8-tetrachlorodibenzodioxine [PMID 22574217]; 2-palmitoylglycerol [PMID 37199045]; Arsenic Trioxide [PMID 15761015]; Enterolactone [PMID 19167446]; Resveratrol [PMID 19167446]; Selenium [PMID 19244175]; atazanavir sulfate [PMID 32152650]; atrazine [PMID 22378314]; benzo[a]pyrene [PMID 19770486, 21715664, 32234424]; benzo[a]pyrene diol epoxide I [PMID 20382639]; bis(2-chloroethyl) sulfide [PMID 25102026]; cadmium atom [PMID 35301059]; calcitriol [PMID 21592394]; carbamazepine [PMID 24752500]; chenodeoxycholic acid [PMID 32152650, 33819548]; cisplatin [PMID 21858171]; copper(II) sulfate [PMID 19549813]; coumarin [PMID 35688186]; coumestrol [PMID 19167446]; cyclosporin A [PMID 32152650]; deoxycholic acid [PMID 32152650, 33819548]; diclofenac [PMID 24752500]; dicrotophos [PMID 28302478].
DNAJC9 is affected by dioxygen [PMID 26516004]; doxorubicin [PMID 29803840]; enzyme inhibitor [PMID 23301498]; glycidyl methacrylate [PMID 36641056]; glycochenodeoxycholic acid [PMID 32152650, 33819548]; glycocholic acid [PMID 32152650, 33819548]; glycodeoxycholic acid [PMID 32152650, 33819548]; ivermectin [PMID 32959892]; methyl methanesulfonate [PMID 23649840]; niclosamide [PMID 36318118]; paracetamol [PMID 22230336, 33387578]; perfluorooctanoic acid [PMID 26879310]; piroxicam [PMID 21858171]; progesterone [PMID 20660070]; ribonucleotide; sunitinib [PMID 31533062]; tartrazine [PMID 33819548]; testosterone [PMID 21592394]; uranium atom [PMID 15672453]; valproic acid [PMID 23179753].